Pathway figure: Intracellular signaling pathways govern cell growth and proliferation
Paper: Regulation of Body Size and Growth Control. Michael J. Texada, et al. Genetics. 2020 Oct;216(2):269-313. PMC7536854, F2
Possible Homo sapiens genes, matched automatically to the figure's text: TSC1, TSC2, RHEB, TF, MT-TA, MAF1, EIF4E, SLC38A9

Caption: Intracellular signaling pathways govern cell growth and proliferation. Cholesterol (blue), amino acids (orange), sugars (blue), and oxygen (olive) feed into growth regulation through cell-autonomous regulation of TOR signaling (pink; some aspects of the TOR pathway in this diagram are mammal-specific, such as SLC38A9-mediated regulation; there is no close Drosophila ortholog of this protein). Local signaling via the Hippo/Warts pathway (reddish orange) responds to cell–cell junctions and epithelial organization, and receptor tyrosine kinase signaling (purple) responds to systemic or local signals. Systemic signaling through insulin-like factors (green) and ecdysone (E, yellow) also governs cell activity. Pathways are shown terminating in the nucleus with transcription factor activity. Not all pathway components are shown, and most links between pathways are not shown. eIFs, eukaryotic initiation factors; Rps, ribosomal proteins; rRNA, ribosomal RNA; tRNA, transfer RNA.
